Caption: The figure depicts search for similar structures in chemical space. The search for structurally similar polyketide and non-ribosomal peptide allows users to match a query molecule to the biosynthetic intermediates of experimentally characterized polyketide and non-ribosomal peptide. The links on the result page can be used to navigate to the respective page in the biosynthetic pathway database. The database catalogs biosynthetic pathways of >200 polyketides and non-ribosomal peptides. Chemical structures of each step are stored in SMILES format, along with the reactions, monomer/extender unit and enzymes involved. Clicking on the reaction arrow links to the respective module/enzyme in the genomic space of SBSPKS. The genomic space also provides a cross link to the chemical space. Chemical structures similar to the biosynthetic intermediates can be searched by clicking the intermediates.
Paper: SBSPKSv2: structure-based sequence analysis of polyketide synthases and non-ribosomal peptide synthetases. Shradha Khater, et al. Nucleic Acids Res. 2017 Jul 3;45(Web Server issue):W72-W79. PMC5570206, F1
Pathway figure: Figure depicts search for similar structures in chemical space
